MNXR205890: reaction in the MetaNetX namespace

Reaction: 1-Palmitoylglycerophosphocholine + cholesterol ester = Phosphatidylcholine + cholesterol
Not balanced or not checked.

The same reaction in each source database:
- VMH LCAT14e: cholesterol + Phosphatidylcholine => cholesterol ester + 1-Palmitoylglycerophosphocholine
